A human signalling or metabolic network element (an asterisk marks a variant)

Definition
MDM2* -| TP53 => CDKN1A -| (CCND+CDK4/6) -> RB1 // E2F

Steps
1) MDM2* inhibits TP53.
2) TP53 induces expression of CDKN1A.
3) CDKN1A inhibits (CCND+CDK4/6) ((CCND1, CCND2, CCND3)+(CDK4, CDK6)).
4) (CCND+CDK4/6) acts upstream of RB1.
5) RB1 has lost its interaction with E2F (E2F1, E2F2, E2F3).

Variants
* 4193v1 (MDM2*)  MDM2 amplification

Genes
* MDM2; MDM2 proto-oncogene (GeneID 4193)
* TP53; tumor protein p53 (GeneID 7157)
* CDKN1A; cyclin dependent kinase inhibitor 1A (GeneID 1026)
* CCND1; cyclin D1 (GeneID 595)
* CCND2; cyclin D2 (GeneID 894)
* CCND3; cyclin D3 (GeneID 896)
* CDK4; cyclin dependent kinase 4 (GeneID 1019)
* CDK6; cyclin dependent kinase 6 (GeneID 1021)
* RB1; RB transcriptional corepressor 1 (GeneID 5925)
* E2F1; E2F transcription factor 1 (GeneID 1869)
* E2F2; E2F transcription factor 2 (GeneID 1870)
* E2F3; E2F transcription factor 3 (GeneID 1871)

The network described above: Amplified MDM2 to p21-cell cycle G1/S
KEGG network element N00068, Homo sapiens
Type: Variant

Network maps
* Glioma (nt06273)
* Cell cycle (cancer) (nt06230)

Pathways
* Glioma (hsa05214)

Diseases
* Glioma (H00042)

References
* Holland EC. Gliomagenesis: genetic alterations and mouse models. Nat Rev Genet 2:120-9 (2001) doi:10.1038/35052535
* Soni D et al. Genetics of glioblastoma multiforme: mitogenic signaling and cell cycle pathways converge. J Clin Neurosci 12:1-5 (2005) doi:10.1016/j.jocn.2004.04.001
* Bansal K et al. Molecular biology of human gliomas. Technol Cancer Res Treat 5:185-94 (2006) doi:10.1177/153303460600500302
